Reactions and enzymes of one metabolic pathway
- N1-acetylpolyamine oxidase (EC 1.5.3.13) [Homo sapiens PAOX; Mus musculus Paox]; spermine oxidase (EC 1.5.3.16) [Homo sapiens SMOX; Mus musculus Smox; Arabidopsis thaliana PAO1, PAO4]; non-specific polyamine oxidase (EC 1.5.3.17) [Saccharomyces cerevisiae S288C FMS1; Arabidopsis thaliana PAO1, PAO3]: spermine + O2 + H2O = spermidine + 3-aminopropanal + H2O2
   note: natural substrates
   ids: KEGG R09076; MetaCyc RXN-9015; SABIO-RK 7728; BRENDA BR48997
- aminobutyraldehyde dehydrogenase (EC 1.2.1.19) [Homo sapiens ALDH1A1, ALDH9A1, ALDH2; Mus musculus Aldh1a1, Aldh9a1, Aldh2; Escherichia coli K-12 patD, puuC; Arabidopsis thaliana ALDH10A8, ALDH10A9]; betaine-aldehyde dehydrogenase (EC 1.2.1.8) [Homo sapiens ALDH7A1; Mus musculus Aldh7a1; Escherichia coli K-12 betA, betB; Arabidopsis thaliana ALDH10A8, ALDH10A9; Bacillus subtilis subsp. subtilis str. 168 gbsA]: 3-aminopropionaldehyde + NADP+ + H2O = 3-aminopropanoate + NADPH
   note: natural substrates
   ids: MetaCyc RXN-6382; BRENDA BS371812
-  (EC 1.2.1); aminobutyraldehyde dehydrogenase (EC 1.2.1.19) [Homo sapiens ALDH1A1, ALDH9A1, ALDH2; Mus musculus Aldh1a1, Aldh9a1, Aldh2; Escherichia coli K-12 patD, puuC; Arabidopsis thaliana ALDH10A8, ALDH10A9]; succinate-semialdehyde dehydrogenase (NAD+) (EC 1.2.1.24) [Homo sapiens ALDH2, ALDH5A1; Mus musculus Aldh2, Aldh5a1; Escherichia coli K-12 puuC; Arabidopsis thaliana ALDH5F1]; aldehyde dehydrogenase (NAD+) (EC 1.2.1.3) [Homo sapiens ALDH1A1, ALDH1B1, ALDH3A2, ALDH3B2, ALDH7A1, ALDH9A1, ALDH2; Mus musculus Aldh1a1, Aldh1a7, Aldh1b1, Aldh3a2, Aldh3b2, Aldh3b3, Aldh7a1, Aldh9a1, Aldh2; Saccharomyces cerevisiae S288C ALD2, ALD3, HFD1; Arabidopsis thaliana ALDH22A1, ALDH2B4, ALDH2B7, ALDH2C4, ALDH3F1, ALDH3H1, ALDH3I1, ALDH7B4; Bacillus subtilis subsp. subtilis str. 168 ywdH, aldX, dhaS, aldY]; 4-trimethylammoniobutyraldehyde dehydrogenase (EC 1.2.1.47) [Homo sapiens ALDH9A1; Mus musculus Aldh9a1; Arabidopsis thaliana ALDH10A8, ALDH10A9]; aldehyde dehydrogenase [NAD(P)+] (EC 1.2.1.5) [Homo sapiens ALDH3A1, ALDH3B1; Mus musculus Aldh3a1, Aldh3b1; Saccharomyces cerevisiae S288C ALD4]; betaine-aldehyde dehydrogenase (EC 1.2.1.8) [Homo sapiens ALDH7A1; Mus musculus Aldh7a1; Escherichia coli K-12 betA, betB; Arabidopsis thaliana ALDH10A8, ALDH10A9; Bacillus subtilis subsp. subtilis str. 168 gbsA]; L-glutamate gamma-semialdehyde dehydrogenase (EC 1.2.1.88) [Homo sapiens ALDH4A1; Mus musculus Aldh4a1; Saccharomyces cerevisiae S288C PUT2; Escherichia coli K-12 putA; Arabidopsis thaliana ALDH12A1; Bacillus subtilis subsp. subtilis str. 168 putC, rocA]: 3-aminopropanal + NAD+ + H2O = 3-aminopropanoate + NADH + H+
   note: natural substrates
   ids: KEGG R00904; MetaCyc RXN-12332,RXN-6382_WOP; BRENDA BS189116
Gene names in square brackets are Swiss-Prot proteins with that EC number.

Pathway: beta-alanine biosynthesis IV (MetaCyc pathway; reactions matched in BKMS-react)